Kinase: Lck (lck proto-oncogene, Src family tyrosine kinase)
Species: Mus musculus
Database: PhosphoSitePlus kinase-substrate dataset
Notation: residue and position, then seven residues on each side, with modifiable residues in lower case

Substrates (17):
- Apbb1ip (amyloid beta precursor protein binding family B member 1 interacting protein): Y267 FLEKEERyAVFKNPQ (in vitro); Y427 AKYGKTLyDNYQRAV (in vitro)
- Cd247 (CD247 antigen): Y123 KDKMAEAysEIGTKG in ITAM (in vitro, human kinase); Y72 LQDPNQLyNELNLGR in ITAM (in vitro, human kinase); Y142 GKGHDGLyQGLsTAT in ITAM (in vivo and in vitro, human kinase); Y153 sTATKDtyDALHMQT in ITAM (in vitro, human kinase); Y83 NLGRREEyDVLEKKR in ITAM (in vitro, human kinase); Y111 RNPQEGVyNALQKDK in ITAM (in vitro, human kinase); Y123 KDKMAEAysEIGTKG in ITAM (in vivo); Y72 LQDPNQLyNELNLGR in ITAM (in vivo); Y142 GKGHDGLyQGLsTAT in ITAM (in vivo); Y153 sTATKDtyDALHMQT in ITAM (in vivo); Y83 NLGRREEyDVLEKKR in ITAM (in vivo); Y111 RNPQEGVyNALQKDK in ITAM (in vivo)
- Cd28 (CD28 antigen): Y207 TRKPYQPyAPARDFA (in vitro, human kinase); Y189 NRLLQSDyMNMTPRR (in vitro, human kinase)
- Ctla4 (cytotoxic T-lymphocyte-associated protein 4): Y201 SPLTTGVyVKMPPTE (in vivo and in vitro); Y218 CEKQFQPyFIPIN__ (in vivo and in vitro)
- Dlg1 (discs large MAGUK scaffold protein 1): Y222 GTDADYEyEEITLER in MAGUK_N_PEST (in vivo, human kinase); Y222 GTDADYEyEEITLER in MAGUK_N_PEST (in vitro)
- Inpp5d (inositol polyphosphate-5-phosphatase D): Y918 NEMINPNyIGMGPFG (in vivo); Y1021 EMFENPLyGsVSSFP (in vivo)
- Itk (IL2 inducible T cell kinase): Y517 RFVLDDQyTSSTGTK in PK_Tyr_Ser-Thr (in vivo)
- Ksr1 (kinase suppressor of ras 1): Y728 LSHDWLCyLAPEIVR in PK_Tyr_Ser-Thr (in vivo, human kinase)
- Lck (lck proto-oncogene, Src family tyrosine kinase): Y394 RLIEDNEytAREGAK in PK_Tyr_Ser-Thr (in vitro, human kinase); Y505 FTATEGQyQPQP___ (in vitro); Y394 RLIEDNEytAREGAK in PK_Tyr_Ser-Thr (in vitro)
- Lime1 (Lck interacting transmembrane adaptor 1): Y261 QGPLENVyESIKEMG in LIME1 (in vivo); Y242 PLGSDVEyEAINLRG in LIME1 (in vivo)
- Mapk1 (mitogen-activated protein kinase 1): Y185 HtGFLtEyVAtRWYR in Pkinase (in vitro)
- Pecam1 (platelet/endothelial cell adhesion molecule 1): Y702 TRATETVysEIRKVD (in vivo); Y679 PQNMDVEyTEVEVSS (in vivo)
- Sh2b3 (SH2B adaptor protein 3): Y536 LRAIDNQyTPLSQLC (in vitro, human kinase)
- Stk11 (serine/threonine kinase 11): Y365 DIEDGIIytQDFTVP (in vivo, human kinase); Y261 PFEGDNIyKLFENIG in Pkinase (in vivo, human kinase); Y36 IDstEVIyQPRRKRA (in vivo, human kinase)
- Syk (spleen tyrosine kinase): Y317 STVSFNPyEPtGGPW (in vitro, human kinase); Y342 LPMDTEVyESPyADP (in vitro, human kinase); Y346 TEVyESPyADPEEIR (in vivo and in vitro, human kinase)
- Vav1 (vav guanine nucleotide exchange factor 1): Y160 AEEDEDLyDCVENEE (in vitro, human kinase); Y142 ALNDEDIySGLSDQI (in vitro, human kinase); Y174 EAEGDEIyEDLMRLE (in vitro, human kinase)
- Zap70 (zeta-chain (TCR) associated protein kinase): Y318 TSVyESPySDPEELK (in vivo, human kinase); Y318 TSVyESPySDPEELK (in vivo); Y314 MPMDTSVyESPySDP (in vivo)
